Probable phosphatidylinositol-3,4,5-trisphosphate 3-phosphatase TEP1 (TEP1, YNL128W, UniProt P53916)

Organism: Saccharomyces cerevisiae S288C
EC: 3.1.3.67
Location: Cytoplasmic
General function: Involved in protein tyrosine/serine/threonine phosphatase activity
Specific function: May act as a phosphoinositide 3-phosphatase by regulating PtdIns(3,4,5)P3 levels

Pathways:
Inositol phosphate metabolism (PW002495); Inositol phosphate metabolism (ec00562)

Metabolites:
Phosphatidylinositol 4,5-bisphosphate; phosphate

Gene Ontology:
Function: protein tyrosine phosphatase activity; phosphoprotein phosphatase activity; protein tyrosine/serine/threonine phosphatase activity; catalytic activity; hydrolase activity; hydrolase activity, acting on ester bonds; phosphoric ester hydrolase activity; phosphatase activity
Process: dephosphorylation; protein amino acid dephosphorylation; metabolic process; cellular metabolic process; phosphorus metabolic process; phosphate metabolic process

References:
PMID 8619318, PMID 9169873, PMID 11070083